(R)-pantothenate biosynthesis in Prochlorococcus marinus (strain MIT 9515)

Class: Cofactor biosynthesis

Sub-pathway: (R)-pantoate from 3-methyl-2-oxobutanoate
Step 1 of 2: 3-methyl-2-oxobutanoate hydroxymethyltransferase, gene panB (P9515_14711), UniProt A2BY17, EC 2.1.2.11
  (6R)-5,10-methylene-5,6,7,8-tetrahydrofolate + 3-methyl-2-oxobutanoate + H2O = 2-dehydropantoate + (6S)-5,6,7,8-tetrahydrofolate [RHEA:11824]
  Cofactors: Mg(2+)
  Location: Cytoplasm
  Evidence for the pathway: by sequence model
